Organism: Homo sapiens
Source: DisGeNet, disease

Members (10):
AKR1C2, CSNK1D, DNMT1, EIF3G, EXT1, HCRT, HLA-DQB1, NTRK2, PER2, TRPV4

Category: Kleine-Levin Syndrome